Data on one enzyme class from the literature (BRENDA)
Reaction: 3 S-adenosyl-L-methionine + glycine = 3 S-adenosyl-L-homocysteine + betaine

Lai, M.C.; Wang, C.C.; Chuang, M.J.; Wu, Y.C.; Lee, Y.C. Effects of substrate and potassium on the betaine-synthesizing enzyme glycine sarcosine dimethylglycine N-methyltransferase from a halophilic methanoarchaeon Methanohalophilus portucalensis (2006), Res. Microbiol., 157, 948-955.
Organisms: Methanohalophilus portucalensis, Methanohalophilus portucalensis FDF1
Reaction and mechanism: 3 S-adenosyl-L-methionine + glycine = 3 S-adenosyl-L-homocysteine + betaine ((overall reaction)) [Methanohalophilus portucalensis]; S-adenosyl-L-methionine + glycine = S-adenosyl-L-homocysteine + sarcosine ((1a)) [Methanohalophilus portucalensis]; S-adenosyl-L-methionine + N,N-dimethylglycine = S-adenosyl-L-homocysteine + betaine + H+ ((1c)) [Methanohalophilus portucalensis]; S-adenosyl-L-methionine + sarcosine = S-adenosyl-L-homocysteine + N,N-dimethylglycine ((1b)) [Methanohalophilus portucalensis]
Natural substrates and products: S-adenosyl-L-methionine + glycine -> S-adenosyl-L-homocysteine + N-methylglycine (synthesis of the compatible solute betaine de novo through the methylation of glycine, sarcosine and dimethylglycine with the methyl group from S-adenosylmethionine) [Methanohalophilus portucalensis]; S-adenosyl-L-methionine + N,N-dimethylglycine -> S-adenosyl-L-homocysteine + N,N,N-trimethylglycine (synthesis of the compatible solute betaine de novo through the methylation of glycine, sarcosine and dimethylglycine with the methyl group from S-adenosylmethionine) [Methanohalophilus portucalensis]; S-adenosyl-L-methionine + N-methylglycine -> S-adenosyl-L-homocysteine + N,N-dimethylglycine (synthesis of the compatible solute betaine de novo through the methylation of glycine, sarcosine and dimethylglycine with the methyl group from S-adenosylmethionine) [Methanohalophilus portucalensis]
Substrates and products: 3 S-adenosyl-L-methionine + glycine -> 3 S-adenosyl-L-homocysteine + betaine ((overall reaction)) [Methanohalophilus portucalensis]; S-adenosyl-L-methionine + glycine -> S-adenosyl-L-homocysteine + sarcosine ((1a)) [Methanohalophilus portucalensis, Methanohalophilus portucalensis FDF1]; S-adenosyl-L-methionine + N,N-dimethylglycine -> S-adenosyl-L-homocysteine + betaine ((1c)) [Methanohalophilus portucalensis, Methanohalophilus portucalensis FDF1]; S-adenosyl-L-methionine + sarcosine -> S-adenosyl-L-homocysteine + N,N-dimethylglycine ((1b)) [Methanohalophilus portucalensis, Methanohalophilus portucalensis FDF1]
Metals and ions: K+ (two different proteins eluted from chromatofocusing column are differently activated by addition of K+, the peak D protein exhibits low GSDMT activity only at K+) [Methanohalophilus portucalensis]
Inhibitors (-): S-adenosyl-L-homocysteine (complete inhibition above 0.6 mM) [Methanohalophilus portucalensis]
KM: 0.4 mM for glycine (pH 7.2, 37°C) [Methanohalophilus portucalensis]; 2.45 mM for N,N-dimethylglycine (pH 7.2, 37°C) [Methanohalophilus portucalensis]; 3.14 mM for N-methylglycine (pH 7.2, 37°C) [Methanohalophilus portucalensis]
Specific activity: 0.003 µmol/min/mg (N,N-dimethylglycine as substrate, pH 7.2, 37°C) [Methanohalophilus portucalensis]; 0.0037 µmol/min/mg (glycine as substrate, pH 7.2, 37°C) [Methanohalophilus portucalensis]; 0.0046 µmol/min/mg (N-methylglycine as substrate, pH 7.2, 37°C) [Methanohalophilus portucalensis]
Subunits: tetramer (4 * 52000, SDS-PAGE, native mass of 240000 Da by native PAGE, different pI detected for the individual subunits) [Methanohalophilus portucalensis]
Molecular weight: 52000 Da (4 * 52000, SDS-PAGE, native mass of 240000 Da by native PAGE, different pI detected for the individual subunits) [Methanohalophilus portucalensis]; 240000 Da (native PAGE) [Methanohalophilus portucalensis]
Temperature optimum: 28 °C (glycine as subtrate) [Methanohalophilus portucalensis]
pI: 4.4 (alpha-subunit, 2-D gel electrophoresis) [Methanohalophilus portucalensis]; 4.8 (beta-subunit, 2-D gel electrophoresis) [Methanohalophilus portucalensis]; 5 (gamma-subunit, 2-D gel electrophoresis) [Methanohalophilus portucalensis]; 5.2 (delta-subunit, 2-D gel electrophoresis) [Methanohalophilus portucalensis]

Kageyama, H.; Tanaka, Y.; Takabe, T. Biosynthetic pathways of glycinebetaine in Thalassiosira pseudonana; functional characterization of enzyme catalyzing three-step methylation of glycine (2018), Plant Physiol. Biochem., 127, 248-255 .
Organisms: Thalassiosira pseudonana
Substrates and products: no substrate: alanine, methionine; S-adenosyl-L-methionine + glycine -> S-adenosyl-L-homocysteine + sarcosine; S-adenosyl-L-methionine + N,N-dimethylglycine -> S-adenosyl-L-homocysteine + betaine; S-adenosyl-L-methionine + sarcosine -> S-adenosyl-L-homocysteine + N,N-dimethylglycine
KM: 0.73 mM for sarcosine (wild-type, pH 8.0, 25°C); 0.85 mM for glycine (wild-type, pH 8.0, 25°C); 1.1 mM for N,N-dimethylglycine (wild-type, pH 8.0, 25°C); 1.2 mM for N,N-dimethylglycine (truncation mutant carrying the C-terminal part, pH 8.0, 25°C); 1.5 mM for sarcosine (truncation mutant carrying the C-terminal part, pH 8.0, 25°C); 2 mM for glycine (truncation mutant carrying the N-terminal part, pH 8.0, 25°C)
Expression: up-regulated (expression is upregulated in high salinity)
Variants: GSDMT protein has two repeated AdoMet-binding motifs in the N-terminal and C-terminal domains. A truncation mutant carrying the N-terminal part exhibits high activity for glycine, low activity for sarcosine and no activity for dimethylglycine. A truncation mutant carrying the C-terminal part displays the highest activity to dimethylgycine, slightly lower to sarcosine and low activity to glycine
Subunits: monomer (1 * 65000, calculated from sequence)
Molecular weight: 67000 Da (gel filtration)
pH optimum: 8 (substrate dimethylglycine); 9 (substrates glycine, sarcosine)
Temperature optimum: 25 °C
pI: 4.9 (calculated from sequence)
Cloning: expression in Escherichia coli

Enzyme: EC 2.1.1.162: glycine/sarcosine/dimethylglycine N-methyltransferase.
Class: Transferases > Transferring one-carbon groups > Methyltransferases
Synonyms: GSDMT
BRENDA pathways: glycine betaine biosynthesis
KEGG pathways: Glycine, serine and threonine metabolism
MetaCyc pathways: glycine betaine biosynthesis IV (from glycine); glycine betaine biosynthesis V (from glycine)
Lai 2006, Protein: two different peaks showing GSDMT activity eluted from chromatofocusing column [Methanohalophilus portucalensis, Methanohalophilus portucalensis FDF1]
Lai 2006, Names used: GSDMT [Methanohalophilus portucalensis]
Kageyama 2018, Protein: THAPSDRAFT_20797 (B8BQQ3)
Kageyama 2018, Names used: THAPSDRAFT_20797